Relations of Homo sapiens HFM1 in Comparative Toxicogenomics Database, through Pathway Commons
This database curates links between chemicals and genes. Its gene-to-gene pairs are inferred by rule, often only because both genes are linked to the same chemical, so the cited papers may not show a direct effect.

HFM1 has its expression controlled by NOG [PMID 27188386].
HFM1 is affected by CGP 52608 [PMID 28238834]; aflatoxin B1 [PMID 27153756]; aristolochic acid A [PMID 33212167]; benzo[a]pyrene [PMID 27901495]; bis(2-ethylhexyl) phthalate [PMID 31163220]; bisphenol A [PMID 31601247]; cadmium atom [PMID 35301059]; dorsomorphin [PMID 27188386]; fulvestrant [PMID 31601247]; iron dichloride [PMID 35984750]; lead(0) [PMID 28903495]; methotrexate [PMID 24449571]; methylmercury chloride [PMID 28001369]; perfluorooctanoic acid [PMID 36326898]; sunitinib [PMID 31533062]; trichostatin A [PMID 26272509, 27188386]; valproic acid [PMID 28001369].
HFM1 is in a complex with RORA.